Protein lipoylation via endogenous pathway in Mycobacterium bovis (strain BCG / Tokyo 172 / ATCC 35737 / TMC 1019)

Class: Protein modification

Sub-pathway: protein N(6)-(lipoyl)lysine from octanoyl-[acyl-carrier-protein]
Step 1 of 2: Octanoyltransferase, gene lipB (JTY_2227), UniProt C1AQD2, EC 2.3.1.181
  octanoyl-[ACP] + L-lysyl-[protein] = N(6)-octanoyl-L-lysyl-[protein] + holo-[ACP] + H(+) [RHEA:17665]
  Location: Cytoplasm
  Evidence for the pathway: by sequence model
Step 2 of 2: Lipoyl synthase, gene lipA (JTY_2228), UniProt C1AQD3, EC 2.8.1.8
  [[Fe-S] cluster scaffold protein carrying a second [4Fe-4S](2+) cluster] + N(6)-octanoyl-L-lysyl-[protein] + 2 oxidized [2Fe-2S]-[ferredoxin] + 2 S-adenosyl-L-methionine + 4 H(+) = [[Fe-S] cluster scaffold protein] + N(6)-[(R)-dihydrolipoyl]-L-lysyl-[protein] + 4 Fe(3+) + 2 hydrogen sulfide + 2 5'-deoxyadenosine + 2 L-methionine + 2 reduced [2Fe-2S]-[ferredoxin] [RHEA:16585]
  Cofactors: [4Fe-4S] cluster
  Location: Cytoplasm
  Function: Catalyzes the radical-mediated insertion of two sulfur atoms into the C-6 and C-8 positions of the octanoyl moiety bound to the lipoyl domains of lipoate-dependent enzymes, thereby converting the octanoylated domains into lipoylated derivatives.
  Evidence for the pathway: by sequence model
